pentose phosphate pathway (partial) (MetaCyc pathway; reactions matched in BKMS-react)

- ribulose-phosphate 3-epimerase (EC 5.1.3.1) [Homo sapiens RPEL1, RPE; Mus musculus Rpe; Saccharomyces cerevisiae S288C RPE1; Escherichia coli K-12 rpe; Arabidopsis thaliana RPE; Bacillus subtilis subsp. subtilis str. 168 rpe]; D-erythrulose 4-phosphate isomerase (EC 5.3.1.34): D-ribulose 5-phosphate = D-xylulose 5-phosphate
   note: natural substrates
   ids: KEGG R01529; MetaCyc RIBULP3EPIM-RXN; SABIO-RK 62; BRENDA BR184
- transketolase (EC 2.2.1.1) [Homo sapiens TKTL1, TKTL2, TKT; Mus musculus Tktl1, Tktl2, Tkt; Saccharomyces cerevisiae S288C TKL1, TKL2; Escherichia coli K-12 tktA, tktB; Arabidopsis thaliana TKL-1, TKL-2; Bacillus subtilis subsp. subtilis str. 168 tkt]; formaldehyde transketolase (EC 2.2.1.3): sedoheptulose 7-phosphate + D-glyceraldehyde 3-phosphate = D-ribose 5-phosphate + D-xylulose 5-phosphate
   note: TPP-dependent enzyme (see R06863+R06861); natural substrates
   ids: KEGG R01641; MetaCyc 1TRANSKETO-RXN; BRENDA BR43957,BS320211
- transketolase (EC 2.2.1.1) [Homo sapiens TKTL1, TKTL2, TKT; Mus musculus Tktl1, Tktl2, Tkt; Saccharomyces cerevisiae S288C TKL1, TKL2; Escherichia coli K-12 tktA, tktB; Arabidopsis thaliana TKL-1, TKL-2; Bacillus subtilis subsp. subtilis str. 168 tkt]; formaldehyde transketolase (EC 2.2.1.3): D-xylulose 5-phosphate + D-erythrose 4-phosphate = D-fructose 6-phosphate + D-glyceraldehyde 3-phosphate
   note: natural substrates
   ids: KEGG R01067,R01830; MetaCyc 2TRANSKETO-RXN; SABIO-RK 1337; BRENDA BS320170,BS320221,BS434641
Gene names in square brackets are Swiss-Prot proteins with that EC number.